Module: Multidrug resistance, efflux pump AdeABC
KEGG module M00649
Class: Signature modules > Gene set > Drug resistance

Required orthologs, block by block:
Step 1: two-component system, OmpR family, sensor histidine kinase AdeS (adeS, K18143)
Step 2: two-component system, OmpR family, response regulator AdeR (adeR, K18144)
Step 3: complex of membrane fusion protein, multidrug efflux system (adeA, K18145) + multidrug efflux pump (adeB, K18146) + optionally outer membrane protein, multidrug efflux system (adeC, K18147)

Logical definition:
K18143 K18144 K18145+K18146-K18147

Organisms with the complete set:
219 genomes: Bacteria 219
Including Klebsiella oxytoca CAV1374, Yersinia canariae, Nissabacter sp. SGAir0207, Prodigiosinella confusarubida ATCC 39006, Prodigiosinella confusarubida ATCC 39006, Prodigiosinella aquatilis

Pathways:
beta-Lactam resistance (map01501)

References:
Lopes BS and Amyes SG. Insertion sequence disruption of adeR and ciprofloxacin resistance caused by efflux pumps and gyrA and parC mutations in Acinetobacter baumannii. Int J Antimicrob Agents 41:117-21 (2013) doi:10.1016/j.ijantimicag.2012.08.012
Wieczorek P et al. Multidrug resistant Acinetobacter baumannii--the role of AdeABC (RND family) efflux pump in resistance to antibiotics. Folia Histochem Cytobiol 46:257-67 (2008) doi:10.2478/v10042-008-0056-x
Marchand I et al. Expression of the RND-type efflux pump AdeABC in Acinetobacter baumannii is regulated by the AdeRS two-component system. Antimicrob Agents Chemother 48:3298-304 (2004) doi:10.1128/AAC.48.9.3298-3304.2004
